Organism: Thermoanaerobacter sp. (strain X514)

Sub-pathway: AMP from IMP
Step 1 of 2: Adenylosuccinate synthetase, gene purA (Teth514_2354), UniProt B0K5I0, EC 6.3.4.4
  IMP + L-aspartate + GTP = N(6)-(1,2-dicarboxyethyl)-AMP + GDP + phosphate + 2 H(+) [RHEA:15753]
  Cofactors: Mg(2+)
  Location: Cytoplasm
  Function: Plays an important role in the de novo pathway of purine nucleotide biosynthesis. Catalyzes the first committed step in the biosynthesis of AMP from IMP.
  Evidence for the pathway: by sequence model

Pathway: AMP biosynthesis via de novo pathway (purine metabolism) in Thermoanaerobacter sp. (strain X514).
